Curated chemical-gene interactions, Comparative Toxicogenomics Database
Organism: organism not stated

Interactions in context:
- the compound binds to and results in decreased activity of HRH1 protein (PMID 2271847)

Effects on cell and tissue processes:
- the compound results in decreased vasoconstriction (PMID 1998525)

Compound: Cinnarizine (MeSH D002936)
